Text mining of the figure suggests these Homo sapiens genes: FPGS, DHPS, DHFR

Caption: Folate derivatives and biosynthesis: (a) Chemical composition of folic acid. (b) Overview of the folate pathway in microorganisms. GTPCH I: GTP cyclohydrolase I; DHNA: dihydroneopterin aldolase; HPPK: 7,8–dihydro–6–hydroxymethylpterin–pyrophosphokinase; DHPS: dihydropteroate synthase; FPGS: folate polyglutamate synthase; DHFS: dihydrofolate synthase; DHFR: dihydrofolate reductase
Paper: Antibiotic Mechanisms and Resistance: Molecular Insights and Therapeutic Strategies. Haodi Ma, et al. Antibiotics (Basel). 2026 Apr;15(4). PMC13113030, F6
Pathway figure: Folate derivatives and biosynthesis: (a) Chemical composition of folic acid
